Caption: The taurine degradation pathway of Bilophila wadsworthia. Bilophila wadsworthia is the only known intestinal microbe that uses taurine as an electron acceptor for anaerobic respiration. The first two enzymatic reactions result in sulfite production. Sulfite is subsequently converted to H2S by a dissimilatory sulfite reductase that differs structurally from those used by sulfate-reducing bacteria.
Paper: Microbial pathways in colonic sulfur metabolism and links with health and disease. Franck Carbonero, et al. Front Physiol. 2012;3:448. PMC3508456, F4
Pathway figure: The taurine degradation pathway of Bilophila wadsworthia
